C1z-C2y:O1a-*:C1y+C5x+C5x-C1y+C2y+C5x; C5x-C2y:*-*:C1z+C1z+O5x-C1z+C2y+O1a
KEGG reaction class RC03438 (atom-type changes at the reaction centre, the different atoms and the matched atoms)

## Substrate-product pairs
* Tetracycline / 11a-Hydroxytetracycline
* Chlortetracycline / 11a-Hydroxy-7-chlortetracycline
* Oxytetracycline / 11a-Hydroxyoxytetracycline

## Reactions
* Tetracycline + NADPH + H+ + Oxygen <=> 11a-Hydroxytetracycline + NADP+ + H2O (R11449)
* Oxytetracycline + NADPH + H+ + Oxygen <=> 11a-Hydroxyoxytetracycline + NADP+ + H2O (R11525)
* Chlortetracycline + NADPH + H+ + Oxygen <=> 11a-Hydroxy-7-chlortetracycline + NADP+ + H2O (R11526)

## Pathways
* Tetracycline biosynthesis (rn00253)
* Biosynthesis of secondary metabolites (rn01110)

## Orthologs
* tetracycline 11a-monooxygenase, tetracycline resistance protein [EC:1.14.13.231] (K18221)
